Curated chemical-gene interactions, Comparative Toxicogenomics Database
Organism: Homo sapiens

Interactions in context:
- the compound promotes the reaction [Acetylcholine results in increased activity of [CHRNA4 protein binds to CHRNB2 protein]] (PMID 21905680)
- the compound inhibits the reaction [Acetylcholine results in increased activity of CHRNA7 protein] (PMID 21905680)

Compound: desformylflustrabromine (MeSH C524215)
